Aminopyrine
Homo sapiens, Comparative Toxicogenomics Database, MeSH D000632

Aminopyrine results in decreased activity of protein:
- ABCC4, SLCO1B1 (PMID 39023798)
- PTGS1 (PMID 16141368)

Aminopyrine results in increased expression of mRNA:
- IL1B (PMID 24747151)

Aminopyrine analog results in decreased activity of protein:
- PTGS1 (PMID 16141368)

Interactions in context:
- Amoxicillin inhibits the reaction [CYP2C8 protein results in decreased methylation of Aminopyrine] (PMID 26763401)
- CYP2C8 protein results in decreased methylation of Aminopyrine (PMID 26763401)
- Piperacillin inhibits the reaction [CYP2C8 protein results in decreased methylation of Aminopyrine] (PMID 26763401)
